Organism: Mus musculus

Ligands in cell-cell communication lists:
Notch4 (Neurogenic locus notch homolog protein 4): listed by Baccin 2020, OmniPath ligrecextra; most lists have ligand and receptor the other way round; membrane ligand; curators' verdict: not expressed; PMID 16219802, 12814948
Notch1 (Neurogenic locus notch homolog protein 1): listed by Baccin 2020; most lists have ligand and receptor the other way round; membrane ligand; curators' verdict: correct; PMID 25766473
Notch2 (Neurogenic locus notch homolog protein 2): listed by Baccin 2020; most lists have ligand and receptor the other way round; membrane ligand; curators' verdict: correct; PMID 10837024
Notch3 (Neurogenic locus notch homolog protein 3): listed by Baccin 2020; most lists have ligand and receptor the other way round; membrane ligand; curators' verdict: correct; PMID 10837024

Receptor: Dll4
Protein name: Delta-like protein 4